Relations of Homo sapiens ASIC3 in HumanCyc, through Pathway Commons
Pathway Commons derived these pairs by rule from the database's reactions. Any PMIDs belong to those reactions, and may not test the pair.

ASIC3 controls transport of the chemical Cys-Gln-Asn; ammonium; cadmium(2+); calcium(2+); chromium(3+); cobalt(2+); copper(2+); hydron; iron(2+); iron(3+); lithium(1+); magnesium(2+); manganese(2+); mercury(2+); nickel(2+); potassium(1+); silver(0); sodium(1+) [PMID 1309946, 1325650, 7720699, 8626462, 8987816, 9037075 and 38 more]; trimethylsulfonium; zinc(2+).